Glycosylphosphatidylinositol-anchor biosynthesis in Cryptococcus deneoformans (strain B-3501A) (Cryptococcus neoformans var. neoformans serotype D)

Class: Glycolipid biosynthesis

Member: GPI mannosyltransferase 2, gene GPI18 (CNBC2320), UniProt P0CP63, EC 2.4.1.-
  Location: Endoplasmic reticulum membrane; Multi-pass membrane protein
  Function: Mannosyltransferase involved in glycosylphosphatidylinositol-anchor biosynthesis. Transfers the second mannose to the glycosylphosphatidylinositol during GPI precursor assembly (By similarity).
Member: GPI-anchored wall transfer protein 1, gene GWT1 (CNBH3110), UniProt P0CP65, EC 2.3.-.-
  Location: Endoplasmic reticulum membrane; Multi-pass membrane protein
  Function: Probable acetyltransferase, which acetylates the inositol ring of phosphatidylinositol during biosynthesis of GPI-anchor.
